Fkbp3 (MGI:MGI:1353460)
Organism: Mus musculus
Type: Gene Ontology causal activity model

Other statements:
- Fkbp3 (located in nucleus (part of telencephalon; part of CNS neuron (sensu Vertebrata))) [direct assay: PMID 15908283]